Bethanidine
Canis lupus familiaris, Comparative Toxicogenomics Database, MeSH D001627

Effects on cell and tissue processes:
- Bethanidine results in increased regulation of heart rate, in Heart (PMID 2434745)
